Organism: Francisella tularensis subsp. holarctica (strain FTNF002-00 / FTA)

Sub-pathway: L-seryl-tRNA(Sec) from L-serine and tRNA(Sec)
Step 1 of 1: Serine--tRNA ligase, gene serS (FTA_1576), UniProt A7NDJ8, EC 6.1.1.11
  tRNA(Ser) + L-serine + ATP = L-seryl-tRNA(Ser) + AMP + diphosphate + H(+) [RHEA:12292]
  tRNA(Sec) + L-serine + ATP = L-seryl-tRNA(Sec) + AMP + diphosphate + H(+) [RHEA:42580]
  Location: Cytoplasm
  Evidence for the pathway: by sequence model

Pathway: selenocysteinyl-tRNA(Sec) biosynthesis (aminoacyl-trna biosynthesis) in Francisella tularensis subsp. holarctica (strain FTNF002-00 / FTA).
